A KEGG ortholog group

## Reactions catalysed
Ethylnitronate + Oxygen + Reduced FMN <=> Acetaldehyde + Nitrite + FMN + H2O (R00025)

## Pathways
Nitrogen metabolism (map00910)
Metabolic pathways (map01100)

## Functional classification
Enzymes > 1. Oxidoreductases > 1.13  Acting on single donors with incorporation of molecular oxygen (oxygenases) > 1.13.12  With incorporation of one atom of oxygen (internal monooxygenases or internal mixed-function oxidases) > 1.13.12.16  this ortholog

The ortholog described above: nitronate monooxygenase
KEGG ortholog K00459
Symbol: ncd2, npd
EC: 1.13.12.16

## Genes in model organisms
Saccharomyces cerevisiae (budding yeast): YJR149W
Bacillus subtilis subsp. subtilis 168: yrpB
Mycobacterium tuberculosis H37Rv: Rv0021c, Rv2781c
Pseudomonas aeruginosa PAO1: PA0660, PA4202

## Cross-references
COG: COG2070
GO: 0018580

## References
Gadda G and Francis K. Nitronate monooxygenase, a model for anionic flavin semiquinone intermediates in oxidative catalysis. Arch Biochem Biophys 493:53-61 (2010) doi:10.1016/j.abb.2009.06.018
